CTPS1
Organism: Homo sapiens

Complexes listed under this subunit:
CTPS1 x2 [PDB; PDB:7mh0, PDB:7mgz, PDB:2vo1, PDB:7mig, PDB:7mif, PDB:5u03]